Relations of Homo sapiens HIP1 in PhosphoSitePlus, through Pathway Commons

HIP1 has its phosphorylation controlled by EGFR [PMID 23836884].